Organisms with evidence: not recorded in this copy
Source: MetaCyc

Steps:
1. luteolin 7-O-[β-D-glucosyluronate-(1,2)-β-D-glucosiduronate]-4'-O-β-D-glucosiduronate + H2O => luteolin 7-O-β-D-diglucuronide + β-D-glucuronate (EC 3.2.1.31)
   enzyme: luteolin triglucuronide β-glucuronidase, gene not recorded; activated by 2-methoxyethanol; inhibited by Ag+, Cu2+, D-galactaro-1,4-lactone
2. luteolin 7-O-β-D-diglucuronide + H2O => luteolin 7-O-β-D-glucuronide + β-D-glucuronate (EC 3.2.1.-)
   no enzyme is linked to this step in the database
3. luteolin 7-O-β-D-glucuronide + H2O => luteolin + β-D-glucuronate + H+ (EC 3.2.1.31)
   enzyme: luteolin glucuronide β-glucuronidase, gene not recorded; activated by 2-methoxyethanol; inhibited by D-galactaro-1,4-lactone, Cu2+, Ag+
4. 2 luteolin 7-O-β-D-diglucuronide + hydrogen peroxide => 2 radical of luteolin-7-O-diglucuronide + 2 H2O (EC 1.11.1.7)
   enzyme: luteolin diglucuronide peroxidase N1, gene not recorded
   enzyme: luteolin diglucuronide peroxidase N3, gene not recorded
   enzyme: luteolin diglucuronide peroxidase N2, gene not recorded
   follows step 1

Pathway name: luteolin triglucuronide degradation

Identifier: PWY-7445
Pathway class: Flavonoid Degradation
Linked pathways: luteolin 7-O-[β-D-glucosyluronate-(1,2)-β-D-glucosiduronate]-4'-O-β-D-glucosiduronate -> luteolin triglucuronide biosynthesis
Expected taxonomic range: Magnoliopsida
Expected taxonomic range: Magnoliopsida
